Pathway figure: An inventory of peroxisomal proteins and pathways in Drosophila melanogaster
Paper: An inventory of peroxisomal proteins and pathways in Drosophila melanogaster. Joseph E. Faust, et al. Traffic. ;13(10):1378-1392. PMC3443258, F6a
Text mining of the figure suggests these Homo sapiens genes: ACY1, DECR1, GNPAT, AGPS

Caption: A. The steps of peroxisomal ether lipid synthesis are illustrated with the CG numbers for each Drosophila protein listed at the right of each step. The CG numbers are listed in descending order with the best hit(s) in bolded, red text. No homolog of 1-alkyldihydroxyacetone 3-phosphate reductase could be identified in the Drosophila genome. B. A Phylogram of alkylglycerone phosphate synthase (AGPS) from multiple species was generated with ClustalW2. All vertebrate AGPS sequences analyzed contain a PTS2, while most non-vertebrate AGPS sequences, including Drosophila, have a PTS1. P. tetraurelia and P. infestans do not have identifiable PTS motifs. The percent identities of the Drosophila and human homologs are listed below. GNPAT: 25%, FAR1/2: 25–38%, AGPS: 50%.
